Text mining of the figure suggests these Homo sapiens genes: NLRP3, SMAD4, SMAD2, MYD88, IL18, SMAD3

Caption: The inflammasome complex -dependent and -independent pathways involved in EMT. The inflammasome complex is activated after two signals (not shown), the first one (priming phase) that promotes the transcription of inflammasome-related proteins (NLRP3, Pro IL-1β, and Pro IL-18) through NF-κB, and the second one (activating phase) that promotes the oligomerization of the complex itself, contributing for the maturation of the cytokines IL-1β and IL-18 through caspase-1. Afterwards, the mature form of IL-1β reaches its receptor in an autocrine, paracrine, or endocrine way and promotes the transcription of the TGF-β gene. The secreted TGF-β binds to its receptor, triggering the pathway dependent of the Smad and promoting the EMT process (Left schematic cell). The pathway independent of the inflammasome oligomerization (right schematic cell) initiates when TGF-β reaches its receptor and, upon the Smad signaling, the nlrp3 expression is enhanced (black arrow). The interaction between the NLRP3 and the Smad3 is not fully understood and requires more studies.
Paper: The Role of NLRP3 Inflammasome Activation in the Epithelial to Mesenchymal Transition Process During the Fibrosis. Amani Abraheem Alsadiq Alyaseer, et al. Front Immunol. 2020;11:883. PMC7251178, F2
Pathway figure: Inflammasome complex -dependent and -independent pathways involved in EMT
